One subsystem of iYS1720, a genome-scale metabolic model of Salmonella pan-reactome: 149 reactions and 118 genes.

- D-Ribulose 5-phosphate ⇌ D-Arabinose 5-phosphate in the cytosol. Arabinose-5-phosphate isomerase (EC 5.3.1.13), encoded by None [STM2838_S] or YrbH [STM3315].
- 1,4-alpha-D-glucan → Maltohexaose in the cytosol. Alpha-amylase, encoded by AmyA [STM1963].
- H2O + Maltohexaose → D-Glucose + Maltopentaose in the cytosol. Maltodextrin glucosidase (maltohexaose) (EC 3.2.1.20), encoded by MalZ [STM0401].
- Acetyl-CoA + D-Glucose ⇌ 6-Acetyl-D-glucose + Coenzyme A in the cytosol. D-glucose O-acetyltransferase (EC 2.3.1.79), encoded by Maa [STM0472].
- D-Glucose ⇌ D-Fructose in the cytosol. Xylose isomerase (EC 5.3.1.5), encoded by XylA [STM3661].
- ATP + D-Fructose → ADP + D-Fructose 6-phosphate + H+ in the cytosol. Hexokinase (D-fructose:ATP) (EC 2.7.1.1, 2.7.1.4), encoded by YajF [STM0393].
- D-Mannitol 1-phosphate + Nicotinamide adenine dinucleotide ⇌ D-Fructose 6-phosphate + H+ + Nicotinamide adenine dinucleotide - reduced in the cytosol. Mannitol-1-phosphate 5-dehydrogenase (EC 1.1.1.17), encoded by MtlD [STM3686].
- D-Mannose 6-phosphate ⇌ D-Fructose 6-phosphate in the cytosol. Mannose-6-phosphate isomerase (EC 5.3.1.8), encoded by ManA [STM1467].
- Nicotinamide adenine dinucleotide + D-Sorbitol 6-phosphate ⇌ D-Fructose 6-phosphate + H+ + Nicotinamide adenine dinucleotide - reduced in the cytosol. Sorbitol-6-phosphate dehydrogenase (EC 1.1.1.140), encoded by SrlD [STM2835].
- D-Fructose 6-phosphate + H2O → D-Fructose + Phosphate in the cytosol. D-fructose 6-phosphate phosphatase, encoded by YbiV(2) [STM0840] or YbiV(1) [STM0842].
- H2O + Maltopentaose → D-Glucose + Maltotetraose in the cytosol. Maltodextrin glucosidase (maltopentaose) (EC 3.2.1.20, 3.2.1.74), encoded by MalZ [STM0401].
- H2O + Maltotetraose → D-Glucose + Maltotriose in the cytosol. Maltodextrin glucosidase (maltotetraose), encoded by MalZ [STM0401].
- H2O + Maltotriose → D-Glucose + Maltose in the cytosol. Maltodextrin glucosidase (maltotriose) (EC 3.2.1.20), encoded by MalZ [STM0401].
- Acetyl-CoA + Maltose ⇌ Acetyl-maltose + Coenzyme A in the cytosol. Maltose O-acetyltransferase (EC 2.3.1.79), encoded by Maa [STM0472].
- Maltose + Maltotriose → D-Glucose + Maltotetraose in the cytosol. Amylomaltase (maltotriose) (EC 2.4.1.25), encoded by MalQ [STM3513].
- Maltopentaose + Phosphate ⇌ D-Glucose 1-phosphate + Maltotetraose in the cytosol. Maltodextrin phosphorylase (maltopentaose) (EC 2.4.1.1), encoded by MalP [STM3514].
- Maltohexaose + Phosphate ⇌ D-Glucose 1-phosphate + Maltopentaose in the cytosol. Maltodextrin phosphorylase (maltohexaose) (EC 2.4.1.1), encoded by MalP [STM3514].
- Maltoheptaose + Phosphate ⇌ D-Glucose 1-phosphate + Maltohexaose in the cytosol. Maltodextrin phosphorylase (maltoheptaose) (EC 2.4.1.1), encoded by MalP [STM3514].
- D-Glucose 1-phosphate ⇌ D-Glucose 6-phosphate in the cytosol. Phosphoglucomutase (EC 5.4.2.2, 5.4.2.8, 5.4.2.5), encoded by Pgm [STM0698] or YqaB [STM2820].
- D-Glucose 6-phosphate + UDPglucose → H+ + Alpha,alpha'-Trehalose 6-phosphate + UDP in the cytosol. Alpha,alpha-trehalose-phosphate synthase (UDP-forming) (EC 2.4.1.15), encoded by OtsA [STM1928].
- H2O + Alpha,alpha'-Trehalose 6-phosphate → D-Glucose 6-phosphate + D-Glucose in the cytosol. Trehalose-6-phosphate hydrolase (EC 3.2.1.93, 3.2.1.122), encoded by TreC [STM4453].
- H2O + Alpha,alpha'-Trehalose 6-phosphate → Phosphate + Trehalose in the cytosol. Trehalose-phosphatase (EC 3.1.3.12), encoded by OtsB [STM1929].
- H2O + Trehalose → 2 D-Glucose in the cytosol. Alpha,alpha-trehalase (EC 3.2.1.28), encoded by TreF [STM3603].
- Alpha-D-Galactose 1-phosphate + UDPglucose ⇌ D-Glucose 1-phosphate + UDPgalactose in the cytosol. UDPglucose--hexose-1-phosphate uridylyltransferase (EC 2.7.7.12), encoded by GalT [STM0775].
- UDPglucose ⇌ UDPgalactose in the cytosol. UDPglucose 4-epimerase (EC 5.1.3.2), encoded by GalE [STM0776].
- Maltose + Maltohexaose → D-Glucose + Maltoheptaose in the cytosol. Amylomaltase (maltohexaose) (EC 2.4.1.25), encoded by MalQ [STM3513].
- H2O + Maltoheptaose → D-Glucose + Maltohexaose in the cytosol. Maltodextrin glucosidase (maltoheptaose) (EC 3.2.1.20), encoded by MalZ [STM0401].
- Maltose + Maltopentaose → D-Glucose + Maltohexaose in the cytosol. Amylomaltase (maltopentaose) (EC 2.4.1.25), encoded by MalQ [STM3513].
- Maltose + Maltotetraose → D-Glucose + Maltopentaose in the cytosol. Amylomaltase (maltotetraose) (EC 2.4.1.25), encoded by MalQ [STM3513].
- 1,4-alpha-D-glucan → Maltohexaose in the periplasm. Alpha-amylase (periplasm), encoded by MalS [STM3664].
- N-acetylmuramate 6-phosphate + H2O → N-Acetyl-D-glucosamine 6-phosphate + D-Lactate in the cytosol. N-acetylmuramate 6-phosphate hydrolase (EC 4.2.1.126), no gene assigned.
- N-Acetyl-D-glucosamine 6-phosphate + H2O → Acetate + D-Glucosamine 6-phosphate in the cytosol. N-acetylglucosamine-6-phosphate deacetylase (EC 3.5.1.25), encoded by NagA [STM0683].
- D-Glucosamine 6-phosphate + H2O → D-Fructose 6-phosphate + Ammonium in the cytosol. Glucosamine-6-phosphate deaminase (EC 3.5.99.6), encoded by NagB [STM0684].
- N-Acetyl-D-mannosamine 6-phosphate ⇌ N-Acetyl-D-glucosamine 6-phosphate in the cytosol. N-acetylmannosamine 6-phosphate epimerase (EC 5.1.3.9), encoded by NanE [STM3337].
- N-Acetylneuraminate → N-Acetyl-D-mannosamine + Pyruvate in the cytosol. N-Acetylneuraminate lyase (EC 4.1.3.3), encoded by NanA [STM3339].
- N-Acetyl-D-mannosamine + ATP → N-Acetyl-D-mannosamine 6-phosphate + ADP + H+ in the cytosol. N-acetyl-D-mannosamine kinase (EC 2.7.1.60), encoded by NanK [STM3336].
- Methylisocitrate ⇌ Pyruvate + Succinate in the cytosol. Methylisocitrate lyase (EC 4.1.3.30), encoded by PrpB [STM0368].
- 2-Dehydro-3-deoxy-D-galactonate 6-phosphate ⇌ Glyceraldehyde 3-phosphate + Pyruvate in the cytosol. 2-dehydro-3-deoxy-6-phosphogalactonate aldolase (EC 4.1.2.21, 4.1.2.55), no gene assigned.
- D-Tagatose 1,6-biphosphate ⇌ Dihydroxyacetone phosphate + Glyceraldehyde 3-phosphate in the cytosol. Tagatose-bisphosphate aldolase (EC 4.1.2.40), encoded by None [STM3257] and None [STM3253].
- L-Fuculose 1-phosphate ⇌ Dihydroxyacetone phosphate + L-Lactaldehyde in the cytosol. L-fuculose 1-phosphate aldolase (EC 4.1.2.17), encoded by FucA [STM2974] or YgbL [STM2916].
- L-Rhamnulose 1-phosphate ⇌ Dihydroxyacetone phosphate + L-Lactaldehyde in the cytosol. Rhamnulose-1-phosphate aldolase (EC 4.1.2.19), encoded by RhaD [STM4045].
- Glycerol 3-phosphate + Nicotinamide adenine dinucleotide phosphate ⇌ Dihydroxyacetone phosphate + H+ + Nicotinamide adenine dinucleotide phosphate - reduced in the cytosol. Glycerol-3-phosphate dehydrogenase (NADP) (EC 1.1.1.94), encoded by GpsA [STM3700].
- H+ + L-Lactaldehyde + Nicotinamide adenine dinucleotide - reduced ⇌ (S)-Propane-1,2-diol + Nicotinamide adenine dinucleotide in the cytosol. Lacaldehyde reductase (S-propane-1,2-diol forming) (EC 1.1.1.77), encoded by FucO [STM2973].
- Adenosine + H2O → Adenine + D-Ribose in the cytosol. Adenosine hydrolase (EC 3.2.2.8, 3.2.2.7, 3.2.2.1), encoded by RihC [STM0051].
- ATP + D-Ribose → ADP + H+ + Alpha-D-Ribose 5-phosphate in the cytosol. Ribokinase (EC 2.7.1.15), encoded by RbsK [STM3885] or None [STM3793].
- Alpha-D-Ribose 1-phosphate ⇌ Alpha-D-Ribose 5-phosphate in the cytosol. Phosphopentomutase (EC 5.4.2.7, 5.4.2.2), encoded by DeoB [STM4569].
- H2O + Alpha-D-Ribose 5-phosphate → Phosphate + D-Ribose in the cytosol. Ribose 5-phosphate phosphatase, encoded by YbiV(2) [STM0840] or YbiV(1) [STM0842].
- 2,5-diketo-D-gluconate + H+ + Nicotinamide adenine dinucleotide phosphate - reduced → 2-Dehydro-L-gulonate + Nicotinamide adenine dinucleotide phosphate in the cytosol. 2,5-diketo-D-gluconate reductase, encoded by YqhE [STM3165] or YafB [STM0255].
- 2-Dehydro-L-gulonate + H+ + Nicotinamide adenine dinucleotide - reduced → L-Idonate + Nicotinamide adenine dinucleotide in the cytosol. 2-dehydro-L-gulonate reductase (NADH), encoded by YiaE [STM3646].
- 5-Dehydro-D-gluconate + H+ + Nicotinamide adenine dinucleotide - reduced ⇌ L-Idonate + Nicotinamide adenine dinucleotide in the cytosol. L-idonate 5-dehydrogenase (EC 1.1.1.264, 1.1.1.366), encoded by IdnD [STM4484].
- 2-Dehydro-L-gulonate + H+ + Nicotinamide adenine dinucleotide phosphate - reduced → L-Idonate + Nicotinamide adenine dinucleotide phosphate in the cytosol. 2-dehydro-L-gulonate reductase (NADPH), encoded by YiaE [STM3646].
- 2,5-diketo-D-gluconate + H+ + Nicotinamide adenine dinucleotide - reduced → 5-Dehydro-D-gluconate + Nicotinamide adenine dinucleotide in the cytosol. 2,5-diketo-D-gluconate reductase (NADH), encoded by YiaE [STM3646].
- 5-Dehydro-D-gluconate + H+ + Nicotinamide adenine dinucleotide phosphate - reduced ⇌ D-Gluconate + Nicotinamide adenine dinucleotide phosphate in the cytosol. 5-dehydro-D-gluconate reductase (EC 1.1.1.69), encoded by IdnO [STM4483].
- ATP + D-Gluconate → 6-Phospho-D-gluconate + ADP + H+ in the cytosol. Gluconokinase (EC 2.7.1.12), encoded by IdnK [STM4485] or GntK [STM3542].
- 5-Dehydro-D-gluconate + H+ + Nicotinamide adenine dinucleotide phosphate - reduced → L-Idonate + Nicotinamide adenine dinucleotide phosphate in the cytosol. L-indonate 5-dehydrogenase (NADP) (EC 1.1.1.264), encoded by IdnD [STM4484].
- 2,5-diketo-D-gluconate + H+ + Nicotinamide adenine dinucleotide phosphate - reduced → 5-Dehydro-D-gluconate + Nicotinamide adenine dinucleotide phosphate in the cytosol. 2,5-diketo-D-gluconate reductase (NADPH) (EC 1.1.1.215), encoded by YiaE [STM3646].
- 2,3-Dioxo-L-gulonate + H+ + Nicotinamide adenine dinucleotide - reduced → 3-Dehydro-L-gulonate + Nicotinamide adenine dinucleotide in the cytosol. 2,3 dioxo-L-gulonate reductase (EC 1.1.1.130), encoded by YiaK [STM3668].
- 3-Dehydro-L-gulonate + ATP → 3-keto-L-gulonate-6-phosphate + ADP + H+ in the cytosol. 3-keto-L-gulonate kinase (EC 2.7.1.53), encoded by LyxK [STM3674].
- 3-keto-L-gulonate-6-phosphate + H+ → CO2 + L-Xylulose 5-phosphate in the cytosol. 3-keto-L-gulonate 6-phosphate decarboxylase (EC 4.1.1.85), encoded by SgaH [STM4386] or SgbH [STM3675].
- L-Xylulose 5-phosphate → L-Ribulose 5-phosphate in the cytosol. L-xylulose 5-phosphate 3-epimerase (EC 5.-.-.-, 5.1.3.22), encoded by SgaU [STM4387].
- L-Ribulose 5-phosphate ⇌ D-Xylulose 5-phosphate in the cytosol. L-ribulose-phosphate 4-epimerase (EC 5.1.3.4), encoded by AraD [STM0101] or SgaE [STM4388] or SgbE [STM3677].
- L-Fucose ⇌ L-fuculose in the cytosol. L-fucose isomerase (EC 5.3.1.3), encoded by FucI [STM2976].
- ATP + L-fuculose → ADP + L-Fuculose 1-phosphate + H+ in the cytosol. L-fuculokinase (EC 2.7.1.51), encoded by FucK [STM2977].
- Beta D-Galactose → D-Galactose in the periplasm. Aldose-1-epimerase (EC 5.1.3.3), encoded by GalM [STM0773].
- H2O + Melibiose → D-Galactose + D-Glucose in the cytosol. A-galactosidase (melibiose) (EC 3.2.1.22), encoded by MelA [STM4298].
- ATP + D-Galactose → ADP + Alpha-D-Galactose 1-phosphate + H+ in the cytosol. Galactokinase (EC 2.7.1.6), encoded by GalK [STM0774] or WcaK [STM2101].
- D-Glucarate → 5-Dehydro-4-deoxy-D-glucarate + H2O in the cytosol. Glucarate dehydratase (EC 4.2.1.40), encoded by GudD [STM2960] or YgcY [STM2961].
- 5-Dehydro-4-deoxy-D-glucarate → 2-Hydroxy-3-oxopropanoate + Pyruvate in the cytosol. 5-dehydro-4-deoxyglucarate aldolase (EC 4.1.2.20), encoded by GarL [STM3249].
- Hydroxypyruvate ⇌ 2-Hydroxy-3-oxopropanoate in the cytosol. Hydroxypyruvate isomerase (EC 5.3.1.22), encoded by Gip [STM0518].
- 2-Hydroxy-3-oxopropanoate + H+ + Nicotinamide adenine dinucleotide - reduced ⇌ (R)-Glycerate + Nicotinamide adenine dinucleotide in the cytosol. Tartronate semialdehyde reductase (EC 1.1.1.60), encoded by GlxR [STM0519] or GarR [STM3248].
- H+ + Hydroxypyruvate + Nicotinamide adenine dinucleotide - reduced → (R)-Glycerate + Nicotinamide adenine dinucleotide in the cytosol. Hydroxypyruvate reductase (NADH) (EC 1.1.1.26, 1.1.1.29, 1.1.1.81), encoded by YcdW [STM1135] or YiaE [STM3646].
- H+ + Hydroxypyruvate + Nicotinamide adenine dinucleotide phosphate - reduced → (R)-Glycerate + Nicotinamide adenine dinucleotide phosphate in the cytosol. Hydroxypyruvate reductase (NADPH) (EC 1.1.1.79, 1.1.1.81), encoded by YiaE [STM3646] or YcdW [STM1135].
- L-Lyxose → L-Xylulose in the cytosol. Lyxose isomerase (EC 5.3.1.-), encoded by RhaA [STM4046].
- ATP + L-Xylulose → ADP + H+ + L-Xylulose 5-phosphate in the cytosol. L-xylulokinase (EC 2.7.1.53), encoded by AraB [STM0103] or LyxK [STM3674].
- (R)-Methylmalonyl-CoA ⇌ (S)-Methylmalonyl-CoA in the cytosol. Methylmalonyl-CoA epimerase (EC 5.1.99.1), no gene assigned.
- 2-Oxobutanoate + Coenzyme A → Formate + Propanoyl-CoA in the cytosol. 2-Oxobutanoate formate lyase (EC 2.3.1.54), encoded by ((PflA [STM0970] and PflB [STM0973]) and YfiD [STM2646]) or (PflA [STM0970] and PflB [STM0973]) or (PflA [STM0970] and TdcE [STM3241]).
- H2O + Oxaloacetate + Propanoyl-CoA → 2-Methylcitrate + Coenzyme A + H+ in the cytosol. 2-methylcitrate synthase (EC 2.3.3.5), encoded by PrpC [STM0369].
- 2-Methylcitrate → Cis-2-Methylaconitate + H2O in the cytosol. 2-methylcitrate dehydratase (EC 4.2.1.79), encoded by PrpD [STM0370].
- Cis-2-Methylaconitate + H2O → Methylisocitrate in the cytosol. 2-methylisocitrate dehydratase (EC 4.2.1.99), encoded by AcnB [STM0158].
- Phosphate + Propanoyl-CoA → Coenzyme A + Propanoyl phosphate in the cytosol. Phosphate acetyltransferase (EC 2.3.1.8, 2.3.1.222), encoded by Pta [STM2338] or PduL [STM2047].
- ADP + Propanoyl phosphate ⇌ ATP + Propionate (n-C3:0) in the cytosol. Propionate kinase (EC 2.7.2.15), encoded by TdcD [STM3242] or PduW [STM2057] or AckA [STM2337].
- ATP + Coenzyme A + Propionate (n-C3:0) → ADP + Phosphate + Propanoyl-CoA in the cytosol. Acetate-CoA ligase (ADP-forming) (EC 6.2.1.13), encoded by PrpE [STM0371] or Acs [STM4275].
- 2-Phosphoglycolate + H2O → Glycolate + Phosphate in the cytosol. Phosphoglycolate phosphatase (EC 3.1.3.18), encoded by Gph [STM3482].
- Glycolate + Ubiquinone-8 → Glyoxylate + Ubiquinol-8 in the cytosol. Glycolate oxidase, encoded by None [STM1620].
- Glycolate + Menaquinone 8 → Glyoxylate + Menaquinol 8 in the cytosol. Glycolate oxidase, encoded by None [STM1620].
- 2-Demethylmenaquinone 8 + Glycolate → 2-Demethylmenaquinol 8 + Glyoxylate in the cytosol. Glycolate oxidase, encoded by None [STM1620].
- 2-Deoxy-D-ribose 1-phosphate ⇌ 2-Deoxy-D-ribose 5-phosphate in the cytosol. Phosphopentomutase 2 (deoxyribose) (EC 5.4.2.7), encoded by DeoB [STM4569].
- 2-Deoxy-D-ribose 5-phosphate → Acetaldehyde + Glyceraldehyde 3-phosphate in the cytosol. Deoxyribose-phosphate aldolase (EC 4.1.2.4), encoded by DeoC [STM4567].
- Acetaldehyde + H2O + Nicotinamide adenine dinucleotide phosphate → Acetate + 2 H+ + Nicotinamide adenine dinucleotide phosphate - reduced in the cytosol. Aldehyde dehydrogenase (acetaldehyde, NADP) (EC 1.2.1.4, 1.2.1.-, 1.2.1.5), encoded by AldB [STM3680].
- H2O + Alpha-D-Ribose 5-phosphate → Phosphate + D-Ribose in the periplasm. Ribose 5-phosphate phosphatase, encoded by AphA [STM4249].
- L-Rhamnose ⇌ L-Rhamnulose in the cytosol. L-rhamnose isomerase (EC 5.3.1.14), encoded by RhaA [STM4046].
- ATP + L-Rhamnulose → ADP + H+ + L-Rhamnulose 1-phosphate in the cytosol. Rhamnulokinase (EC 2.7.1.5), encoded by RhaB [STM4047].
- H2O + Trehalose → 2 D-Glucose in the periplasm. Alpha,alpha-trehalase (periplasm) (EC 3.2.1.28), encoded by TreA [STM1796].
- H2O + UDP-N-acetyl-D-galactosamine → N-Acetyl-D-galactosamine 1-phosphate + 2 H+ + UMP in the periplasm. UDP-N-acetyl-D-galactosamine pyrophosphohydrolase (periplasm) (EC 3.6.1.45), encoded by UshA [STM0494].
- N-Acetyl-D-galactosamine 1-phosphate + H2O → N-Acetyl-D-galactosamine + Phosphate in the periplasm. N-acetyl-D-galactosamine 1-phosphatase (periplasm) (EC 3.1.3.10), no gene assigned.
- H2O + UDP-N-acetyl-D-glucosamine → N-Acetyl-D-glucosamine 1-phosphate + 2 H+ + UMP in the periplasm. UDP-N-acetyl-D-glucosamine pyrophosphohydrolase (periplasm) (EC 3.6.1.45), encoded by UshA [STM0494].
- N-Acetyl-D-glucosamine 1-phosphate + H2O → N-Acetyl-D-glucosamine + Phosphate in the periplasm. N-acetyl-D-glucosamine 1-phosphatase (periplasm) (EC 3.1.3.10), no gene assigned.
- H2O + UDPgalactose → Alpha-D-Galactose 1-phosphate + 2 H+ + UMP in the periplasm. UDPgalactose pyrophosphohydrolase (EC 3.6.1.45), encoded by UshA [STM0494].
- Alpha-D-Galactose 1-phosphate + H2O → D-Galactose + Phosphate in the periplasm. D-galactose 1-phosphatase (EC 3.1.3.94), encoded by Agp [STM1117].
- H2O + UDPglucose → D-Glucose 1-phosphate + 2 H+ + UMP in the periplasm. UDPglucose pyrophosphohydrolase (EC 3.6.1.8, 3.6.1.45, 3.6.1.9), encoded by UshA [STM0494].
- H2O + UDP-D-glucuronate → D-Glucuronate 1-phosphate + 2 H+ + UMP in the periplasm. UDP-D-glucuronate pyrophosphohydrolase (periplasm), encoded by UshA [STM0494].
- D-Glucuronate 1-phosphate + H2O → D-Glucuronate + Phosphate in the periplasm. Glucuronate 1-phosphate phosphatase (periplasm), no gene assigned.
- H2O + Uridine → D-Ribose + Uracil in the cytosol. Uridine hydrolase (EC 3.2.2.3), encoded by YbeK [STM0661] or RihC [STM0051].
- D-Xylose ⇌ D-Xylulose in the cytosol. Xylose isomerase (EC 5.3.1.5), encoded by XylA [STM3661].
- ATP + D-Xylulose → ADP + H+ + D-Xylulose 5-phosphate in the cytosol. Xylulokinase (EC 2.7.1.17), encoded by XylB [STM3660] or AraB [STM0103].
- D-Mannose 1-phosphate ⇌ D-Mannose 6-phosphate in the cytosol. Phosphomannomutase (EC 5.4.2.8), encoded by SRR1753633_02745 or RfbK [STM2083] or AAQ91206_AT1 or ABP35576_AT1 or SRR1753664_00595.
- H2O + D-Mannose 6-phosphate → D-Mannose + Phosphate in the cytosol. Mannose 6-phosphate phosphatase, encoded by YbiV(2) [STM0840] or YbiV(1) [STM0842].
- ATP + D-Mannose → ADP + H+ + D-Mannose 6-phosphate in the cytosol. Hexokinase (D-mannose:ATP) (EC 2.7.1.1, 2.7.1.7), no gene assigned.
- D-Glyceraldehyde + H+ + Nicotinamide adenine dinucleotide - reduced ⇌ Glycerol + Nicotinamide adenine dinucleotide in the cytosol. Alcohol dehydrogenase (glycerol) (EC 1.1.1.72, 1.1.1.21), encoded by None [STM1627].
- Glycerol + Nicotinamide adenine dinucleotide → Dihydroxyacetone + H+ + Nicotinamide adenine dinucleotide - reduced in the cytosol. Glycerol dehydrogenase (EC 1.1.1.6), encoded by GldA [STM4108].
- ATP + Glycerol → ADP + Glycerol 3-phosphate + H+ in the cytosol. Glycerol kinase (EC 2.7.1.30), encoded by GlpK [STM4086].
- Glycerol 3-phosphate + H2O → Glycerol + Phosphate in the cytosol. Glycerol-3-phosphatase (EC 3.1.3.2, 3.1.3.21), encoded by YbiV(2) [STM0840] or YbiV(1) [STM0842].
- Galactitol 1-phosphate + Nicotinamide adenine dinucleotide ⇌ H+ + Nicotinamide adenine dinucleotide - reduced + D-Tagatose 6-phosphate in the cytosol. Galactitol-1-phosphate dehydrogenase (EC 1.1.1.251), encoded by None [STM3261].
- ATP + D-Tagatose 6-phosphate → ADP + H+ + D-Tagatose 1,6-biphosphate in the cytosol. Phosphofructokinase (EC 2.7.1.11, 2.7.1.144, 2.7.1.56), encoded by PfkA [STM4062] or None [STM3257] or PfkB [STM1326].
- D-Glucuronate ⇌ D-Fructuronate in the cytosol. Glucuronate isomerase (D-glucuronate) (EC 5.3.1.12), encoded by None [STM3137].
- D-Mannonate + Nicotinamide adenine dinucleotide ⇌ D-Fructuronate + H+ + Nicotinamide adenine dinucleotide - reduced in the cytosol. Mannonate oxidoreductase (EC 1.1.1.57), encoded by None [STM3136].
- D-Galacturonate ⇌ D-Tagaturonate in the cytosol. Glucuronate isomerase (D-galacturonate) (EC 5.3.1.12), encoded by None [STM3137].
- D-Mannonate → 2-Dehydro-3-deoxy-D-gluconate + H2O in the cytosol. D-mannonate hydrolyase (EC 4.2.1.8), encoded by None [STM3135].
- 2-Dehydro-3-deoxy-D-gluconate + ATP → 2-Dehydro-3-deoxy-D-gluconate 6-phosphate + ADP + H+ in the cytosol. 2-dehydro-3-deoxygluconokinase (EC 2.7.1.45, 2.7.1.178), encoded by KdgK [STM3612].
- ATP + D-Tagatose-1-phosphate → ADP + H+ + D-Tagatose 1,6-biphosphate in the cytosol. D Tagatose 1 phosphate kinase, encoded by PfkB [STM1326] or None [STM3254].
- L-Arginine + H2O → L-Citrulline + Ammonium in the cytosol. Arginine deiminase (EC 3.5.3.6), encoded by None [STM4467].
- L-tartrate → H2O + Oxaloacetate in the cytosol. L(+)-tartrate dehydratase (EC 4.2.1.32), encoded by None [STM3355] and None [STM3354].
- 2,3-diaminopropionate + H2O → 2 Ammonium + Pyruvate in the cytosol. 2,3-diaminopropionate amonnia lyase (EC 4.3.1.15), encoded by None [STM1002].
- D-Galactarate → 5-Dehydro-4-deoxy-D-glucarate + H2O in the cytosol. Galactarate dehydratase (EC 4.2.1.42), encoded by GarD [STM3250] or None [STM3697].
- ATP + Deoxyribose → 2-Deoxy-D-ribose 5-phosphate + ADP + H+ in the cytosol. Deoxyribokinase (EC 2.7.1.15), encoded by None [STM3793].
- Myo-Inositol + Nicotinamide adenine dinucleotide phosphate ⇌ 2-Inosose + H+ + Nicotinamide adenine dinucleotide phosphate - reduced in the cytosol. Ketoinositol reductase, encoded by None [STM4433] or None [STM4425].
- 2-Inosose → D-2,3-Diketo 4-deoxy-epi-inositol + H2O in the cytosol. 2-Inosose dehydratase (EC 4.2.1.44), encoded by None [STM4424_S].
- Chitobiose-6-phosphate + H2O → N-Acetyl-D-glucosamine 6-phosphate + N-Acetyl-D-glucosamine in the cytosol. Chitobiose-6-phosphate hydrolase, encoded by CelF [STM1316]. Closed in the default model.
- ATP + 2-Deoxy-5-keto-D-gluconic acid → ADP + 2-Deoxy-5-keto-D-gluconic acid 6-phosphate + H+ in the cytosol. 2-Deoxy-5-Keto-D-gluconate kinase (EC 2.7.1.92), encoded by STM4429 and STM4430.
- 2-Deoxy-5-keto-D-gluconic acid 6-phosphate → Dihydroxyacetone phosphate + Malonate semialdehyde in the cytosol. 2-Deoxy-5-keto-D-gluconate 6-phosphate aldolase (EC 4.1.2.29), no gene assigned.
- D-tartrate → H2O + Oxaloacetate in the cytosol. D(-)-tartrate dehydratase (EC 4.2.1.81), encoded by PtpS [STM2949].
- Ubiquinone-8 + Tricarballylate → Cis-Aconitate + Ubiquinol-8 in the cytosol. Tricarballylate oxidase, encoded by CitB [STM0690] and None [STM0691].
- L-gulonate + 2 Nicotinamide adenine dinucleotide → D-Fructuronate + 2 Nicotinamide adenine dinucleotide - reduced in the cytosol. L-gulonate reductase (EC 1.1.1.380), no gene assigned.
- 2-Hydroxyhepta-2-4-dienedioate + H2O → 2,4-Dihydroxyhept-2-enedioate in the cytosol. 2hh24dd hydratase, encoded by HpaH [STM1105] or ECW_m2300.
- 2,4-Dihydroxyhept-2-enedioate → Pyruvate + Succinic semialdehyde in the cytosol. 2,4-dihydroxyhept-2-ene-1,7-dioic acid aldolase (EC 4.1.2.52), encoded by HpaI [STM1106] and None [STM2289].
- D-Galactonate → 2-Dehydro-3-deoxy-D-galactonate + H2O in the cytosol. Galactonate dehydratase (EC 4.2.1.140, 4.2.1.6), encoded by DgoA [STM3828].
- 2-Dehydro-3-deoxy-D-galactonate + ATP → 2-Dehydro-3-deoxy-D-galactonate 6-phosphate + ADP + H+ in the cytosol. 2-dehydro-3-deoxygalactonokinase (EC 2.7.1.58, 2.7.1.178), encoded by DgoK [STM3829].
- Arbutin 6-phosphate + H2O → D-Glucose 6-phosphate + Hydroquinone in the cytosol. Arbutin 6-phosphate glucohydrolase (EC 3.2.1.86), encoded by BglA [STM3051]. Closed in the default model.
- 2-Dehydro-D-gluconate + H+ + Nicotinamide adenine dinucleotide - reduced → D-Gluconate + Nicotinamide adenine dinucleotide in the cytosol. 2-dehydro-D-gluconate reductase (NADH), encoded by YiaE [STM3646].
- 2-Dehydro-D-gluconate + H+ + Nicotinamide adenine dinucleotide phosphate - reduced → D-Gluconate + Nicotinamide adenine dinucleotide phosphate in the cytosol. 2-dehydro-D-gluconate reductase (NADPH) (EC 1.1.1.215), encoded by YiaE [STM3646].
- H2O + Nicotinamide adenine dinucleotide phosphate + Propanal → 2 H+ + Nicotinamide adenine dinucleotide phosphate - reduced + Propionate (n-C3:0) in the cytosol. Aldehyde dehydrogenase (propanal, NADP), encoded by AldB [STM3680].
- Allantoate + 2 H2O + 2 H+ → CO2 + 2 Ammonium + (-)-Ureidoglycolate in the cytosol. Allantoate amidohydrolase (EC 3.5.3.9), encoded by AllC [STM0527].
- Nicotinamide adenine dinucleotide + (-)-Ureidoglycolate → H+ + Nicotinamide adenine dinucleotide - reduced + Oxalureate in the cytosol. Ureidoglycolate dehydrogenase (EC 1.1.1.154, 1.1.1.350), encoded by AllD [STM0528].
- L-Arabinose ⇌ L-Ribulose in the cytosol. L-arabinose isomerase (EC 5.3.1.4, 5.3.1.5), encoded by AraA [STM0102].
- ATP + L-Ribulose → ADP + H+ + L-Ribulose 5-phosphate in the cytosol. L-ribulokinase (L-ribulose) (EC 2.7.1.16), encoded by AraB [STM0103].
- L-ascorbate-6-phosphate + H2O → 3-keto-L-gulonate-6-phosphate + H+ in the cytosol. L-ascorbate 6-phosphate lactonase (EC 3.1.1.-), encoded by YjfR [STM4382].
- Cytidine + H2O → Cytosine + D-Ribose in the cytosol. Cytidine hydrolase (EC 3.2.2.3, 3.2.2.8), encoded by YbeK [STM0661] or RihC [STM0051].
- ATP + D-Fructose 1-phosphate → ADP + D-Fructose 1,6-bisphosphate + H+ in the cytosol. Fructose-1-phosphate kinase (EC 2.7.1.56), encoded by FruK [STM2205].
- Glycerol 2-phosphate + H2O → Glycerol + Phosphate in the periplasm. Glycerol 2-phosphate phosphatase (periplasmic) (EC 3.1.3.19), encoded by AphA [STM4249].

Subsystem: Alternate Carbon Metabolism